Automatic matches of the figure's words to Homo sapiens gene names (unchecked): APC, CTNNB1, LRP6, LRP5
Automatic matches of the figure's words to Mus musculus gene names (unchecked): Apc, Ctnnb1, Lrp6, Lrp5

Caption: Wnt Signaling Cascade. (A) Basal state without the presence of Wnt ligand activation. β-catenin is ubiquitinated and sent to the proteosome for destruction. (B) Activation of the Wnt pathway via binding of a Wnt ligand to the Frizzled receptor and LRP5/6 resulting in recruitment of Disheveled (Dvl) and axin to the cell membrane. β-catenin is released from the destruction complex and translocates to the nucleus to act as a co-transcription factor.
Paper: Can Stemness and Chemoresistance Be Therapeutically Targeted via Signaling Pathways in Ovarian Cancer?. Lynn Roy, et al. Cancers (Basel). 2018 Aug;10(8):241. PMC6116003, F6
Pathway figure: Wnt Signaling Cascade
